Organism: Streptococcus agalactiae 2603V/R
EC: 5.3.1.26
Domains: LacAB_rpiB (PF02502)

Pathways:
D-galactose 6-phosphate degradation; Galactose metabolism (map00052)

Gene Ontology:
Biological process: lactose catabolic process via tagatose-6-phosphate; galactose catabolic process
Molecular function: galactose-6-phosphate isomerase activity

References:
PMID 12200547

Protein: Galactose-6-phosphate isomerase subunit LacB (gene LACB, UniProt Q8DXC1, HMDBP12417)